General Synthesis of Secondary Alkylamines by Reductive Alkylation of Nitriles by Aldehydes and Ketones
General Synthesis of Secondary Alkylamines by Reductive Alkylation of Nitriles by Aldehydes and Ketones. Timon Schönauer, et al. Chemistry. 2021 Jan 21;27(5):1609-1614. PMC7898800, SF2

Proposed hydrogenation–condensation–hydrogenation pathway regarding the reductive alkylation of nitriles with carbonyl compounds (top). Mechanistic investigations (bottom). Reaction conditions: 5.0 mol % Co (37 mg catalyst, 4.0 wt % Co, 0.025 mmol Co, 1.47 mg Co), 0.5 mmol benzonitrile, 1.5 mmol 4‐methylbenzaldehyde, 3 mL 2‐methyltetrahydrofuran, 80 °C, 1.5 MPa H2, 16 h. Under these conditions, products and intermediates are obtained in the yields given. These yields were determined by gas chromatography using n‐dodecane as an internal standard.
